nos2a (ZFIN:ZDB-GENE-040305-1)
GO-CAM causal activity model. Organism: Danio rerio.

Annotated activities:
- nos2a acts causally upstream of or within response to wounding [direct assay: PMID 19501636]
- nos2a acts causally upstream of or within response to glucose [direct assay: PMID 26276677]
- nos2a acts causally upstream of or within response to lipopolysaccharide [direct assay: PMID 19501636]